Phenylalanine metabolism in Corynebacterium striatum
Subsystem of iCstrKCNa01FB23 (BioModels MODEL2304270005), a genome-scale metabolic model of Corynebacterium striatum. It holds 10 reactions and 8 genes.

reaction | equation | compartment | EC | gene rule | PMID
3HPPPNH: 3-(3-hydroxy-phenyl)propionate hydroxylase | 3-(3-hydroxy-phenyl)propionate + H+ + NADH + O2 → 3-(2,3-Dihydroxyphenyl)propanoate + H2O + NAD+ | cytosol | 1.14.13.127 | WP_086890497 | -
HPPPNDO: 2,3-dihydroxypheylpropionate 1,2-dioxygenase | 3-(2,3-Dihydroxyphenyl)propanoate + O2 → H+ + 2-Hydroxy-6-oxonona-2,4-diene-1,9-dioate | cytosol | 1.13.11.16 | - | -
HKNDDH: 2-hydroxy-6-ketonona-2,4-dienedioic acid hydrolase | H2O + 2-Hydroxy-6-oxonona-2,4-diene-1,9-dioate → H+ + 2-Oxopent-4-enoate + Succinate | cytosol | 3.7.1.14 | WP_086892223 | -
OP4ENH: 2-oxopent-4-enoate hydratase | H2O + 2-Oxopent-4-enoate → 4-Hydroxy-2-oxopentanoate | cytosol | 4.2.1.80 | WP_086890503 | -
HOPNTAL3 | 4-Hydroxy-2-oxopentanoate → Acetaldehyde + Pyruvate | cytosol | 4.1.3.39 | - | -
ALDD19xr: Aldehyde dehydrogenase (phenylacetaldehyde, NAD) | H2O + NAD+ + Phenylacetaldehyde ⇌ H+ + NADH + Phenylacetic acid | cytosol | 1.2.1.5 | WP_086890509 | -
PACCOAL: Phenylacetate-CoA ligase | ATP + CoA + Phenylacetic acid → AMP + Phenylacetyl-CoA + Diphosphate + H+ | cytosol | 6.2.1.30 | WP_086892310 | -
HADPCOADH3: 3-hydroxyadipyl-CoA dehydrogenase (NAD+) | (3S)-3-Hydroxyadipyl-CoA + NAD+ ⇌ H+ + NADH + 3-Oxoadipyl-CoA | cytosol | 1.1.1.35 | - | -
3OXCOAT: 3-oxoadipyl-CoA thiolase | CoA + 3-Oxoadipyl-CoA → Acetyl-CoA + Succinyl-CoA | cytosol | 2.3.1.174 | WP_086890533 or WP_086891914 | -
PHETA1: Phenylalanine transaminase | 2-Oxoglutarate + L-Phenylalanine ⇌ L-Glutamate + Phenylpyruvate | cytosol | 2.6.1.9 | WP_086891642 | -